Curated chemical-gene interactions, Comparative Toxicogenomics Database
Organism: Schistosoma bovis

The compound results in decreased activity of protein:
- ACHE (PMID 15811534)

Compound: Benzenaminium, 4,4'-(3-oxo-1,5-pentanediyl)bis(N,N-dimethyl-N-2-propenyl-), Dibromide (MeSH D002093)
